Pathway: CMP-3-deoxy-D-manno-octulosonate biosynthesis
Organism: Pseudomonas putida (strain GB-1)

Class: Nucleotide-sugar biosynthesis

Sub-pathway: CMP-3-deoxy-D-manno-octulosonate from 3-deoxy-D-manno-octulosonate and CTP
Step 1 of 1: 3-deoxy-manno-octulosonate cytidylyltransferase, gene kdsB (PputGB1_1478), UniProt B0KF43, EC 2.7.7.38
  3-deoxy-alpha-D-manno-oct-2-ulosonate + CTP = CMP-3-deoxy-beta-D-manno-octulosonate + diphosphate [RHEA:23448]
  Location: Cytoplasm
  Evidence for the pathway: by sequence model
